Automatic matches of the figure's words to Homo sapiens gene names (unchecked): ABCG1, ABCA1, ABCG8, ABCG5, LDLR, BAD

Caption: LXRs and prostate physiology: potential beneficial actions of LXRs over prostate cancer. LXR activity increases IDOL as well as various ABC transporters, which ultimately decreases LDL uptake and increases the efflux of cholesterol, altogether decreasing the intracellular pool of cholesterol. Consequently, this leads to the reduction of androgen synthesis and lipid raft/AKT/survival pathway. LXRs finally induce cell cycle arrests, and by inhibiting the expression of IL-6, COX-2 and iNOS limit the inflammation inside the tumor. Altogether, LXR activation may limit prostate cancer development.
Paper: LXR, prostate cancer and cholesterol: the Good, the Bad and the Ugly. Hugues de Boussac, et al. Am J Cancer Res. 2013;3(1):58-69. PMC3555197, F1
Pathway figure: LXRs and prostate physiology: potential beneficial actions of LXRs over prostate cancer
